MNXR155958: DM tcdca3s(c)

Reaction: Taurochenodeoxycholic acid 3-sulfate [side 1] = Taurochenodeoxycholic acid 3-sulfate [side 2]
Mass and charge balanced. Transport between compartments.
Compounds:
- Taurochenodeoxycholic acid 3-sulfate (MNXM1094246; biggM:tcdca3s)

The same reaction in each source database:
- BiGG DM_tcdca3s_c (DM tcdca3s(c)): Taurochenodeoxycholic acid 3-sulfate [model boundary] = Taurochenodeoxycholic acid 3-sulfate [cytosol]
- BiGG EX_tcdca3s_e (EX tcdca3s(e)): Taurochenodeoxycholic acid 3-sulfate [model boundary] = Taurochenodeoxycholic acid 3-sulfate [extracellular]
